Organism: Bacillus subtilis 168
Source: SubtiWiki functional category

Genes and their functions:
- panB (BSU_22430): biosynthesis of coenzyme A
- panC (BSU_22420): biosynthesis of coenzyme A
- rfaA : control of fatty acid biosynthesis
- rny (BSU_16960): RNA processing and degradation
- topA (BSU_16120): relaxation of negatively supercoiled DNA behind RNA polymerase
- tyrS (BSU_29670): translation

Category: Quasi-essential genes

Parent categories: Groups of genes
